Trk receptor signaling mediated by PI3K and PLC-gamma (part 4 of 4)
Source: NCI Pathway Interaction Database, through Pathway Commons. Organism: Homo sapiens.
Pathway Commons derived these pairs by rule from the database's reactions. Any PMIDs belong to those reactions, and may not test the pair.

Relations between its molecules:
SOS1 changes the state of ABI1, BRK1, CYFIP2, NCKAP1, WASF2 [PMID 1374684, 1381348, 1652056, 2466336, 2833705, 7543144 and 159 more]; ABI2, WASF1 [PMID 1374684, 1381348, 1652056, 2466336, 2833705, 7543144 and 151 more]; ADAP1 [PMID 1652056, 7982920, 8052307, 9029085, 9307042, 9593664 and 24 more]; AKT1 [PMID 1374684, 1381348, 1652056, 2466336, 2833705, 7543144 and 193 more]; AKT2 [PMID 1374684, 1381348, 1652056, 2466336, 2833705, 7543144 and 149 more]; AKT3 [PMID 1374684, 1381348, 1652056, 2466336, 2833705, 7543144 and 144 more]; APC, ARHGEF4 [PMID 1652056, 7982920, 8052307, 9029085, 9307042, 9593664 and 24 more]; ARAP3 [PMID 1652056, 7982920, 8052307, 9029085, 9307042, 9593664 and 24 more]; ARF6 [PMID 1652056, 7982920, 8052307, 9029085, 9307042, 9593664 and 27 more]; BTK [PMID 1374684, 1381348, 1652056, 2466336, 2833705, 7518558 and 152 more]; CYTH1 [PMID 1652056, 7982920, 8052307, 9029085, 9072969, 9307042 and 25 more]; CYTH2 [PMID 1652056, 7982920, 8052307, 9029085, 9072969, 9307042 and 27 more]; CYTH3 [PMID 1652056, 7982920, 8052307, 9029085, 9072969, 9307042 and 28 more]; DOK1 [PMID 1652056, 7982920, 8052307, 9029085, 9307042, 9593664 and 26 more]; GAB1 [PMID 1374684, 1381348, 1652056, 2466336, 2833705, 7543144 and 147 more]; GSN [PMID 1652056, 7982920, 8052307, 8744948, 9029085, 9307042 and 24 more]; HRAS [PMID 1371879, 1377053, 1379346, 1460037, 1532814, 1549362 and 261 more]; ITK [PMID 1652056, 7518558, 7982920, 8052307, 8629002, 8630736 and 29 more]; MTOR [PMID 1614535, 1652056, 7982920, 8052307, 9029085, 9307042 and 30 more]; PDPK1 [PMID 1374684, 1381348, 1652056, 2466336, 2833705, 7543144 and 146 more]; PIK3CA [PMID 1375946, 1381348, 1652056, 1718989, 7499247, 7513258 and 55 more]; RAC1 [PMID 1374684, 1381348, 1652056, 2466336, 2833705, 7479768 and 369 more]; SGK1 [PMID 1652056, 7982920, 8052307, 9029085, 9307042, 9593664 and 25 more]; VAV2 [PMID 1374684, 1381348, 1652056, 2466336, 2833705, 7543144 and 145 more].
SRC changes the state of ABI1 [PMID 1374684, 1381348, 1652056, 2466336, 2833705, 7543144 and 163 more]; ABI2 [PMID 1374684, 1381348, 1652056, 2466336, 2833705, 7543144 and 151 more]; ADAP1 [PMID 1652056, 7982920, 8052307, 9029085, 9307042, 9593664 and 24 more]; AKT1 [PMID 1374684, 1381348, 1652056, 2466336, 2833705, 7543144 and 192 more]; AKT2 [PMID 1374684, 1381348, 1652056, 2466336, 2833705, 7543144 and 152 more]; AKT3 [PMID 1374684, 1381348, 1652056, 2466336, 2833705, 7543144 and 147 more]; APC [PMID 1652056, 7982920, 8052307, 9029085, 9307042, 9593664 and 24 more]; ARAP3 [PMID 1652056, 7982920, 8052307, 9029085, 9307042, 9593664 and 24 more]; ARF6 [PMID 1652056, 7982920, 8052307, 9029085, 9307042, 9417041 and 39 more]; ARFGAP1 [PMID 1708307, 8125934, 8316840, 8903320, 9115251, 9388229 and 14 more]; ARHGEF4 [PMID 1652056, 7982920, 8052307, 9029085, 9307042, 9593664 and 25 more]; BRK1, CYFIP2, NCKAP1, WASF2 [PMID 1374684, 1381348, 1652056, 2466336, 2833705, 7543144 and 159 more]; BTK [PMID 1374684, 1381348, 1652056, 2466336, 2833705, 7543144 and 159 more]; CALM1, CALM2, CALM3 [PMID 1708307, 8125934, 8316840, 8639568, 8903320, 9115251 and 21 more]; CHN2 [PMID 1708307, 8125934, 8316840, 8903320, 9115251, 9398617 and 15 more]; CYTH1 [PMID 1652056, 7982920, 8052307, 9029085, 9072969, 9307042 and 25 more]; CYTH2 [PMID 1652056, 7982920, 8052307, 9029085, 9072969, 9307042 and 27 more]; CYTH3 [PMID 1652056, 7982920, 8052307, 9029085, 9072969, 9307042 and 28 more]; DOK1 [PMID 1652056, 7982920, 8052307, 9029085, 9307042, 9593664 and 47 more]; EPS8 [PMID 1652056, 7982920, 8052307, 9029085, 9307042, 9593664 and 52 more]; GAB1 [PMID 1374684, 1381348, 1652056, 2466336, 2833705, 7543144 and 202 more]; GSN [PMID 1652056, 7982920, 8052307, 8744948, 9029085, 9307042 and 27 more]; HRAS [PMID 1379346, 1549362, 1604323, 1652056, 1708307, 2116237 and 169 more]; ITK [PMID 1374684, 1381348, 1652056, 2466336, 2833705, 7543144 and 147 more]; KRAS [PMID 1604323, 1708307, 7542586, 7898932, 8125934, 8223433 and 82 more]; MTOR [PMID 1652056, 7982920, 8052307, 9029085, 9307042, 9593664 and 27 more]; NFATC2 [PMID 1708307, 8125934, 8316840, 8903320, 9115251, 9398617 and 14 more]; NRAS [PMID 1379346, 1604323, 1708307, 7542586, 7898932, 8125934 and 87 more]; PDPK1 [PMID 1374684, 1381348, 1652056, 2466336, 2833705, 7543144 and 154 more]; PIK3CA [PMID 1652056, 7982920, 8052307, 9029085, 9307042, 9593664 and 35 more].
SRC changes the state of PRKCA [PMID 1334462, 1708307, 2196173, 8125934, 8316840, 8319594 and 26 more]; PRKCB [PMID 1334462, 1708307, 2196173, 8125934, 8316840, 8319594 and 20 more]; PRKCD [PMID 1334462, 1708307, 2196173, 7499357, 7935392, 8125934 and 103 more]; PRKCE [PMID 1334462, 1708307, 2196173, 7737351, 8125934, 8316840 and 25 more]; PRKCG [PMID 1708307, 8125934, 8316840, 8319594, 8903320, 9115251 and 16 more]; PRKCH [PMID 1708307, 8125934, 8316840, 8319594, 8903320, 9115251 and 14 more]; PRKCQ [PMID 1334462, 1708307, 2196173, 3919143, 8125934, 8316840 and 27 more]; PRRT2 [PMID 1708307, 8125934, 8316840, 8903320, 9115251, 9398617 and 15 more]; RAC1 [PMID 1374684, 1381348, 1652056, 2466336, 2833705, 7479768 and 323 more]; RASGRP1 [PMID 1334462, 1708307, 2196173, 8125934, 8316840, 8903320 and 21 more]; RASGRP2 [PMID 1334462, 1708307, 2196173, 8125934, 8316840, 8903320 and 21 more]; RRAS [PMID 1708307, 7997267, 8125934, 8316840, 8903320, 9032297 and 29 more]; SGK1 [PMID 1652056, 7982920, 8052307, 9029085, 9307042, 9593664 and 25 more]; SOS1 [PMID 1374684, 1381348, 1652056, 2466336, 2833705, 7543144 and 167 more]; STAT5A [PMID 9153303, 9355737, 9573010, 9813040, 10358045, 10803464 and 136 more]; TRPC3 [PMID 1334462, 1708307, 2196173, 8125934, 8316840, 8903320 and 19 more]; VAV2 [PMID 1374684, 1381348, 1652056, 2466336, 2833705, 7543144 and 164 more]; WASF1 [PMID 1374684, 1381348, 1652056, 2466336, 2833705, 7543144 and 152 more].
SYK changes the state of ARFGAP1 [PMID 1319997, 1708307, 2558572, 3144974, 8125934, 8316840 and 21 more]; CALM1, CALM2, CALM3 [PMID 1319997, 1708307, 2558572, 3144974, 8125934, 8316840 and 23 more]; CHN2 [PMID 1319997, 1708307, 2558572, 3144974, 8125934, 8316840 and 21 more]; HRAS [PMID 1319997, 1379346, 1708307, 2558572, 3144974, 7637786 and 51 more]; KRAS [PMID 1319997, 1708307, 2558572, 3144974, 8125934, 8316840 and 27 more]; NFATC2 [PMID 1319997, 1708307, 2558572, 3144974, 8125934, 8316840 and 21 more]; NRAS [PMID 1319997, 1379346, 1708307, 2558572, 3144974, 8125934 and 31 more]; PRKCA [PMID 1319997, 1374290, 1376928, 1599430, 1705565, 1708307 and 48 more]; PRKCB [PMID 1319997, 1374290, 1376928, 1599430, 1705565, 1708307 and 39 more]; PRKCD [PMID 1319997, 1374290, 1376928, 1599430, 1705565, 1708307 and 38 more]; PRKCE [PMID 1319997, 1374290, 1376928, 1599430, 1705565, 1708307 and 38 more]; PRKCG [PMID 1319997, 1374290, 1376928, 1599430, 1705565, 1708307 and 35 more]; PRKCH [PMID 1319997, 1374290, 1376928, 1599430, 1705565, 1708307 and 32 more]; PRKCQ [PMID 1319997, 1374290, 1376928, 1599430, 1705565, 1708307 and 38 more]; PRRT2 [PMID 1319997, 1708307, 2558572, 3144974, 8125934, 8316840 and 22 more]; RASGRP1 [PMID 1319997, 1374290, 1376928, 1599430, 1705565, 1708307 and 40 more]; RASGRP2 [PMID 1319997, 1374290, 1376928, 1599430, 1705565, 1708307 and 34 more]; RRAS [PMID 1319997, 1708307, 2558572, 3144974, 8125934, 8316840 and 29 more]; TRPC3 [PMID 1319997, 1374290, 1376928, 1599430, 1705565, 1708307 and 36 more].
TRPC6 changes the state of CALM1 [PMID 1309948, 1883394, 2457808, 2844759, 5961668, 6122609 and 88 more]; CALM2, CALM3 [PMID 1883394, 8125934, 9846481, 10677043, 11287959, 11972023 and 13 more]; CAMK2A [PMID 1883394, 8125934, 9846481, 10677043, 10777564, 11287959 and 16 more]; CSNK1A1 [PMID 1883394, 8125934, 9630228, 9846481, 10677043, 11287959 and 11 more]; FKBP1A [PMID 1715244, 1883394, 8125934, 9846481, 10677043, 11287959 and 11 more]; MAPK1, MAPK3 [PMID 1330321, 1883394, 7898932, 7992057, 8125934, 8223433 and 84 more]; NFATC2 [PMID 1309948, 1883394, 2457808, 2844759, 5961668, 6218823 and 74 more]; NFATC3 [PMID 1309948, 1883394, 2457808, 2844759, 5961668, 6218823 and 71 more]; NOS3 [PMID 1883394, 8125934, 9846481, 10677043, 11287959, 11972023 and 11 more]; PPP3CB [PMID 1309948, 1883394, 2457808, 2844759, 5961668, 6218823 and 75 more]; PRKCA [PMID 1309948, 1883394, 2457808, 2844759, 5961668, 6218823 and 82 more]; PRKCB [PMID 1309948, 1883394, 2457808, 2844759, 5961668, 6218823 and 76 more]; PRKCD [PMID 1309948, 1883394, 2457808, 2844759, 5961668, 6218823 and 68 more]; PRKCG [PMID 1883394, 8125934, 9296496, 9846481, 10677043, 11287959 and 12 more]; PRRT2 [PMID 1883394, 8125934, 9846481, 10677043, 11287959, 11532940 and 11 more]; PTK2B [PMID 1883394, 8125934, 9846481, 10677043, 11287959, 11972023 and 12 more]; PTK2 [PMID 1883394, 8125934, 9846481, 10583594, 10640419, 10677043 and 17 more]; RASGRP2 [PMID 1309948, 1883394, 2457808, 2844759, 5961668, 6218823 and 73 more]; SPHK1 [PMID 1883394, 8125934, 9846481, 10463951, 10677043, 11287959 and 11 more].
TRPV6 changes the state of CALM1 [PMID 1309948, 1883394, 2457808, 2844759, 5961668, 6122609 and 89 more]; CALM2, CALM3 [PMID 1883394, 8125934, 9846481, 10677043, 11287959, 11972023 and 13 more]; CAMK2A [PMID 1883394, 8125934, 9846481, 10677043, 10777564, 11287959 and 16 more]; CSNK1A1 [PMID 1883394, 8125934, 9630228, 9846481, 10677043, 11287959 and 11 more]; FKBP1A [PMID 1715244, 1883394, 8125934, 9846481, 10677043, 11287959 and 11 more]; MAPK1, MAPK3 [PMID 1330321, 1883394, 7898932, 7992057, 8125934, 8223433 and 84 more]; NFATC2 [PMID 1309948, 1883394, 2457808, 2844759, 5961668, 6218823 and 74 more]; NFATC3 [PMID 1309948, 1883394, 2457808, 2844759, 5961668, 6218823 and 71 more]; NOS3 [PMID 1883394, 8125934, 9846481, 10677043, 11287959, 11972023 and 11 more]; PPP3CB [PMID 1309948, 1883394, 2457808, 2844759, 5961668, 6218823 and 75 more]; PRKCA [PMID 1309948, 1883394, 2457808, 2844759, 5961668, 6218823 and 82 more]; PRKCB [PMID 1309948, 1883394, 2457808, 2844759, 5961668, 6218823 and 76 more]; PRKCD [PMID 1309948, 1883394, 2457808, 2844759, 5961668, 6218823 and 69 more]; PRKCG [PMID 1883394, 8125934, 9296496, 9846481, 10677043, 11287959 and 12 more]; PRRT2 [PMID 1883394, 8125934, 9846481, 10677043, 11287959, 11532940 and 11 more]; PTK2B [PMID 1883394, 8125934, 9846481, 10677043, 11287959, 11972023 and 12 more]; PTK2 [PMID 1883394, 8125934, 9846481, 10583594, 10640419, 10677043 and 51 more]; RASGRP2 [PMID 1309948, 1883394, 2457808, 2844759, 5961668, 6218823 and 73 more]; SPHK1 [PMID 1883394, 8125934, 9846481, 10463951, 10677043, 11287959 and 11 more].
VAV1 changes the state of ABI1 [PMID 1372019, 1374684, 1381348, 1652056, 2466336, 2833705 and 168 more]; ABI2, WASF1 [PMID 1372019, 1374684, 1381348, 1652056, 2466336, 2833705 and 156 more]; ADAP1 [PMID 1652056, 7982920, 8052307, 9029085, 9307042, 9593664 and 24 more]; AKT1 [PMID 1372019, 1374684, 1381348, 1652056, 2466336, 2833705 and 188 more]; AKT2 [PMID 1372019, 1374684, 1381348, 1652056, 2466336, 2833705 and 154 more]; AKT3 [PMID 1372019, 1374684, 1381348, 1652056, 2466336, 2833705 and 149 more]; APC, ARHGEF4 [PMID 1652056, 7982920, 8052307, 9029085, 9307042, 9593664 and 24 more]; ARAP3 [PMID 1652056, 7982920, 8052307, 9029085, 9307042, 9593664 and 24 more]; ARF6 [PMID 1652056, 7982920, 8052307, 9029085, 9307042, 9593664 and 27 more]; ARFGAP1 [PMID 1708307, 8125934, 8316840, 8903320, 9115251, 9388229 and 14 more]; BRK1, CYFIP2, NCKAP1, WASF2 [PMID 1372019, 1374684, 1381348, 1652056, 2466336, 2833705 and 164 more]; BTK [PMID 1372019, 1374684, 1381348, 1652056, 2466336, 2833705 and 161 more]; CALM1, CALM2, CALM3 [PMID 1708307, 8125934, 8316840, 8903320, 9115251, 9398617 and 16 more]; CHN2 [PMID 1708307, 8125934, 8316840, 8903320, 9115251, 9398617 and 14 more]; CYTH1 [PMID 1652056, 7982920, 8052307, 9029085, 9072969, 9307042 and 25 more]; CYTH2 [PMID 1652056, 7982920, 8052307, 9029085, 9072969, 9307042 and 27 more]; CYTH3 [PMID 1652056, 7982920, 8052307, 9029085, 9072969, 9307042 and 28 more]; DOK1 [PMID 1652056, 7982920, 8052307, 9029085, 9307042, 9593664 and 25 more]; EPS8 [PMID 1652056, 7982920, 8052307, 9029085, 9307042, 9593664 and 29 more]; GAB1 [PMID 1372019, 1374684, 1381348, 1652056, 2466336, 2833705 and 152 more]; GSN [PMID 1652056, 7982920, 8052307, 8744948, 9029085, 9307042 and 24 more]; HRAS [PMID 1371879, 1377053, 1379346, 1549362, 1569084, 1652056 and 202 more]; ITK [PMID 1652056, 7518558, 7982920, 8052307, 8629002, 8630736 and 29 more]; KRAS [PMID 1371879, 1377053, 1569084, 1708307, 1721591, 1898771 and 117 more]; MTOR [PMID 1652056, 7982920, 8052307, 9029085, 9307042, 9593664 and 27 more]; NFATC2 [PMID 1708307, 8125934, 8316840, 8903320, 9115251, 9398617 and 14 more]; NRAS [PMID 1371879, 1377053, 1379346, 1569084, 1708307, 1721591 and 125 more]; PDPK1 [PMID 1372019, 1374684, 1381348, 1652056, 2466336, 2833705 and 151 more]; PIK3CA [PMID 1375946, 1381348, 1652056, 1718989, 7499247, 7513258 and 55 more]; PRKCA [PMID 1374290, 1376928, 1599430, 1705565, 1708307, 2011584 and 47 more].
VAV1 changes the state of PRKCB [PMID 1374290, 1376928, 1599430, 1705565, 1708307, 2011584 and 38 more]; PRKCD [PMID 1374290, 1376928, 1599430, 1705565, 1708307, 2011584 and 47 more]; PRKCE [PMID 1374290, 1376928, 1599430, 1705565, 1708307, 2011584 and 38 more]; PRKCG [PMID 1374290, 1376928, 1599430, 1705565, 1708307, 2011584 and 28 more]; PRKCH [PMID 1374290, 1376928, 1599430, 1705565, 1708307, 2011584 and 25 more]; PRKCQ [PMID 1374290, 1376928, 1599430, 1705565, 1708307, 2011584 and 40 more]; PRRT2 [PMID 1708307, 8125934, 8316840, 8903320, 9115251, 9398617 and 15 more]; RAC1 [PMID 1372019, 1374684, 1381348, 1652056, 2466336, 2833705 and 385 more]; RASGRP1 [PMID 1374290, 1376928, 1599430, 1705565, 1708307, 2011584 and 41 more]; RASGRP2 [PMID 1374290, 1376928, 1599430, 1705565, 1708307, 2011584 and 35 more]; RRAS [PMID 1708307, 8125934, 8316840, 8903320, 9115251, 9228027 and 22 more]; SGK1 [PMID 1652056, 7982920, 8052307, 9029085, 9307042, 9593664 and 25 more]; SOS1 [PMID 1372019, 1374684, 1381348, 1652056, 2466336, 2833705 and 158 more]; TRPC3 [PMID 1374290, 1376928, 1599430, 1705565, 1708307, 2011584 and 36 more]; VAV2 [PMID 1372019, 1374684, 1381348, 1652056, 2466336, 2833705 and 152 more].
YES1 changes the state of ARFGAP1 [PMID 1708307, 8125934, 8316840, 8903320, 9115251, 9388229 and 14 more]; CALM1, CALM2, CALM3 [PMID 1708307, 8125934, 8316840, 8903320, 9115251, 9398617 and 16 more]; CHN2 [PMID 1708307, 8125934, 8316840, 8903320, 9115251, 9398617 and 14 more]; HRAS [PMID 1379346, 1708307, 7637786, 7684828, 7828890, 8125934 and 44 more]; KRAS [PMID 1708307, 8125934, 8316840, 8903320, 9115251, 9398617 and 18 more]; NFATC2 [PMID 1708307, 8125934, 8316840, 8903320, 9115251, 9398617 and 14 more]; NRAS [PMID 1379346, 1708307, 8125934, 8316840, 8903320, 9115251 and 24 more]; PRKCA [PMID 1334462, 1708307, 2196173, 8125934, 8316840, 8319594 and 26 more]; PRKCB [PMID 1334462, 1708307, 2196173, 8125934, 8316840, 8319594 and 20 more]; PRKCD [PMID 1334462, 1708307, 2196173, 7499357, 7935392, 8125934 and 35 more]; PRKCE [PMID 1334462, 1708307, 2196173, 7737351, 8125934, 8316840 and 25 more]; PRKCG [PMID 1708307, 8125934, 8316840, 8319594, 8903320, 9115251 and 16 more]; PRKCH [PMID 1708307, 8125934, 8316840, 8319594, 8903320, 9115251 and 14 more]; PRKCQ [PMID 1334462, 1708307, 2196173, 3919143, 8125934, 8316840 and 27 more]; PRRT2 [PMID 1708307, 8125934, 8316840, 8903320, 9115251, 9398617 and 15 more]; RASGRP1 [PMID 1334462, 1708307, 2196173, 8125934, 8316840, 8903320 and 21 more]; RASGRP2 [PMID 1334462, 1708307, 2196173, 8125934, 8316840, 8903320 and 21 more]; RRAS [PMID 1708307, 7997267, 8125934, 8316840, 8903320, 9032297 and 26 more]; TRPC3 [PMID 1334462, 1708307, 2196173, 8125934, 8316840, 8903320 and 19 more].
ZAP70 changes the state of ARFGAP1 [PMID 1708307, 8125934, 8316840, 8903320, 9115251, 9388229 and 14 more]; CALM1, CALM2, CALM3 [PMID 1708307, 1883394, 8125934, 8316840, 8903320, 9115251 and 31 more]; CAMK2A [PMID 1883394, 8125934, 9846481, 10677043, 10777564, 11287959 and 16 more]; CHN2 [PMID 1708307, 8125934, 8316840, 8903320, 9115251, 9398617 and 14 more]; CSNK1A1, NFATC3 [PMID 1883394, 8125934, 9630228, 9846481, 10677043, 11287959 and 11 more]; FKBP1A [PMID 1715244, 1883394, 8125934, 9846481, 10677043, 11287959 and 11 more]; HRAS [PMID 1379346, 1708307, 7637786, 7684828, 7828890, 8125934 and 44 more]; KRAS [PMID 1708307, 8125934, 8316840, 8903320, 9115251, 9398617 and 16 more]; MAPK1, MAPK3 [PMID 1330321, 1883394, 7898932, 7992057, 8125934, 8223433 and 84 more]; NFATC2 [PMID 1708307, 1883394, 8125934, 8316840, 8903320, 9115251 and 32 more]; NOS3 [PMID 1883394, 8125934, 9846481, 10677043, 11287959, 11972023 and 11 more]; NRAS [PMID 1379346, 1708307, 8125934, 8316840, 8903320, 9115251 and 24 more]; PPP3CB [PMID 1883394, 8125934, 9846481, 10677043, 11287959, 11972023 and 11 more]; PRKCA [PMID 1708307, 1883394, 8125934, 8316840, 8319594, 8486706 and 37 more]; PRKCB [PMID 1708307, 1883394, 8125934, 8316840, 8319594, 8903320 and 33 more]; PRKCD [PMID 1708307, 1883394, 7935392, 8125934, 8316840, 8319594 and 37 more]; PRKCE [PMID 1708307, 7737351, 8125934, 8316840, 8319594, 8486706 and 20 more]; PRKCG [PMID 1708307, 1883394, 8125934, 8316840, 8319594, 8903320 and 31 more]; PRKCH [PMID 1708307, 8125934, 8316840, 8319594, 8903320, 9115251 and 14 more]; PRKCQ [PMID 1708307, 3919143, 8125934, 8316840, 8319594, 8903320 and 20 more]; PRRT2 [PMID 1708307, 1883394, 8125934, 8316840, 8903320, 9115251 and 30 more]; PTK2B [PMID 1883394, 8125934, 9846481, 10677043, 11287959, 11972023 and 12 more]; PTK2 [PMID 1883394, 8125934, 9846481, 10583594, 10677043, 11287959 and 11 more]; RASGRP1 [PMID 1708307, 8125934, 8316840, 8903320, 9115251, 9398617 and 15 more]; RASGRP2 [PMID 1708307, 1883394, 8125934, 8316840, 8903320, 9115251 and 30 more]; RRAS [PMID 1708307, 8125934, 8316840, 8903320, 9115251, 9228027 and 22 more]; SPHK1 [PMID 1883394, 8125934, 9846481, 10463951, 10677043, 11287959 and 11 more]; TRPC3 [PMID 1708307, 8125934, 8316840, 8903320, 9115251, 9398617 and 14 more].
AKT1 controls phosphorylation of BAD [PMID 9346240, 9381178, 9580112, 9636168, 9651683, 10082559 and 118 more]; FOXO3 [PMID 10102273, 10358075, 10910908, 10995739, 11154281, 11875118 and 88 more]; GSK3B [PMID 7980435, 8524413, 8985174, 9478990, 9582355, 9712142 and 357 more].
Each of HRAS, KRAS, NRAS, PIK3CA, PIK3R1 controls phosphorylation of TRPV1 [PMID 16319926].
PDPK1 controls phosphorylation of AKT1 [PMID 7637810, 8524413, 8617294, 8978681, 9065430, 9094314 and 1399 more].
PLCG1 controls phosphorylation of CAMK2A [PMID 10777564, 12367511, 12482967, 12771126, 15363394, 16014732]; CAMK4 [PMID 12367511]; CREB1 [PMID 1545823, 8688081, 8887554, 9528766, 9687510, 9770464 and 5 more]; STAT5A [PMID 15702476].
SRC controls phosphorylation of STAT5A [PMID 9153303, 9573010, 9813040, 10803464, 10849428, 11046040 and 125 more]; TRPV1 [PMID 16319926].
PDPK1 controls transport of AKT1 [PMID 8524413, 8617294, 8978681, 9065430, 9094314, 9108028 and 28 more].
Each of AGAP2, PIK3R1 controls expression of CCND1 [PMID 11136977].
PIK3CA controls expression of CCND1 [PMID 11136977, 20453058].
PLCG1 controls expression of EGR1 [PMID 12367511].
Each of GAB1, GRAP2, GRB2, HRAS, JAK1, KRAS, LAT, LCK, LCP2, NRAS, PDGFB, PDGFRB, SOS1, SRC, VAV1 catalyses a step that precedes the step catalysed by JAK2, SHC1 [PMID 1652056, 7556092, 7982920, 8052307, 8643691, 9029085 and 34 more].
Each of PIK3CA, PIK3R1 catalyses a step that precedes the step catalysed by JAK2, SHC1 [PMID 1652056, 7556092, 7982920, 8052307, 8643691, 8744948 and 36 more].
Each of BLK, CBL, FGR, FYN, GRAP2, HCK, ITK, KIRREL1, LAT, LCK, LCP2, NPHS1, NPHS2, PDGFB, PDGFRB, SRC, VAV1, YES1, ZAP70 controls production of 1D-myo-inositol 1,4,5-trisphosphate [PMID 1708307, 8125934, 8316840, 8903320, 9115251, 9398617 and 13 more].
Each of BLNK, BTK, LYN, SYK controls production of 1D-myo-inositol 1,4,5-trisphosphate [PMID 1319997, 1708307, 2558572, 3144974, 8125934, 8316840 and 20 more].
Each of PLCB1, PLCB2, PLCB3 controls production of 1D-myo-inositol 1,4,5-trisphosphate [PMID 1319997, 1328213, 1708307, 2558572, 3144974, 7683662 and 35 more].
PLCG1 controls production of 1D-myo-inositol 1,4,5-trisphosphate [PMID 1319997, 1708307, 2558572, 3144974, 7486687, 8050374 and 34 more].
PLCG2 controls production of 1D-myo-inositol 1,4,5-trisphosphate [PMID 1319997, 1708307, 2558572, 3144974, 8125934, 8316840 and 28 more].
Each of CD247, CD3D, CD3E, CD3G, CD4, CNGA1, CNGA3, CNGB1, CNGB3, FLNA, GNAI1, GNAI2, GNAI3, GNAO1, GNAZ, HLA-DRA, HLA-DRB1, IFNG, IFNGR1, JAK1, JAK2, LCK, ORAI1, PRKCQ, SH3BP2, TRAC, TRBC1, TRPC3, TRPC6, TRPV6, ZAP70 controls transport of the chemical Ca ++ [PMID 1883394, 8125934, 9846481, 10677043, 11287959, 11972023 and 10 more].
Found in complexes with one another: GAB1, GRB2, PIK3CA, PIK3R1, SHC1, SOS1 [PMID 7556090, 8112292, 9489702, 9716598, 10372961, 10508235 and 17 more].
Found in complexes with one another: AGAP2, PIK3CA, PIK3R1.
Found in complexes with one another: HRAS, PIK3CA, PIK3R1 [PMID 15689573].
Found in complexes with one another: KRAS, PIK3CA, PIK3R1 [PMID 15689573].
Found in complexes with one another: NRAS, PIK3CA, PIK3R1 [PMID 15689573].
Found in complexes with one another: FOXO3, SFN.
Found in complexes with one another: FOXO3, YWHAB.
Found in complexes with one another: FOXO3, YWHAE.
Found in complexes with one another: FOXO3, YWHAG.
Found in complexes with one another: FOXO3, YWHAH.
Found in complexes with one another: FOXO3, YWHAQ.
Found in complexes with one another: FOXO3, YWHAZ [PMID 10102273, 11864996, 14681455, 21621563].
Found in complexes with one another: AGAP2, EPB41L1.
Found in complexes with one another: NGF, NTRK1, PLCG1, TRPV1 [PMID 10490030].